SynGO synapse annotation of Htr1d
GO-CAM causal activity model. Organism: Rattus norvegicus.
Rationale: The authors use synaptosomes prepared from rat cerebellum, to show that 5-HT treatment reduces K+-induced glutamate release, and this inhibition can be relieved with the application of 5-HT1D antagonists. 21/11/2017 Pim - In this paper the effect of metabotropic 5HT1 receptors is studied on two phenomena observed in synaptosomal preparations: 1] glutamate release, presynaptic phenomenon triggered by K+ 2] cGMP production, postsynaptic phenomemon triggered by NMDA/AMPA-R activation caused by 1] A. Serotonin and other serotonergic agonists inhibit 1] and 2] B. A. is blocked by a 5HT1D antagonist (GR-127935) C. Direct activation of NMDA/AMPA-Rs leads to varying efficiency of different Serotonin and other serotonergic agonists on phenomenon 2]. Together with A. this shows that 1] and 2] are functionally related (Glut release causes GlutR activation and cGMP production) and that different 5HT1Rs subtypes regulate 1] and 2] D. 5HT1A antagonist ([(+)-WAY100135]) can rescue inhibition of 2] but not of 1] by serotonergic agonists Conclusion: - 5HT1D regulates presynaptic glutamate release - 5HT1A regulates postsynaptic cGMP production - This conclusion on 5HT1D is confirmed in study PMID:16469416 that concludes: "The major finding of our work was that, while the cGMP production evoked by high-micromolar SNAP was insensitive to 5-HT, the cGMP response to NO donor concentrations releasing NO in the low-nanomolar range, was dependent on the release of glutamate and on subsequent activation of glutamate ionotropic receptors/NOS/sGC pathway and could be controlled by activating presynaptic 5-HT receptors of the 5-HT1D subtype." - The 5HT1A-R clearly regulates cGMP production in the postsynapse (NMDA/AMPAR dependent).. Experimental description: 20/11/2017 Pim - Tissue was of rat species; "Adult male rats (Sprague-Dawley, weighing 200-250 g) were housed at constanttemperature ..."

Annotated activities:
1. activity of Htr1d [cell fractionation, pharmacological assay: PMID 8522955]
   part of: regulation of synaptic vesicle exocytosis (occurs in glutamatergic synapse (part of cerebellum)) [PMID 8522955]

Gene products: Htr1d